# TOPBP1 (DNA topoisomerase II binding protein 1)

Organism: Homo sapiens
Source: PhosphoSitePlus regulatory sites

Modified sites with a known effect (1):
- S1159 phosphorylation: EERARLAsNLQWPSC | function: molecular association, regulation; protein conformation; phosphorylation | process: cell cycle regulation; transcription, induced; transcription, inhibited | protein binding: TOPBP1 (induced); ATR (disrupted); E2F1 (induced) | other binding: DNA (disrupted) | note: Phosphorylation and oligomerization induce enhancement of Ets-1 transcription and cooperation with TCF20.; inhibits Chk1 phosphorylation | PMID 17913746; 19477925; 24081328

Protein type: DNA replication
UniProt: Q92547
